Caption: (A) Vitamin B12biosynthetic pathway and genes involved in the first five steps of biosynthesis. (B) Gene cluster for vitamin B12 biosynthesis in F. succinogenes. The genes highlighted by boxes (A) or cross-hatched arrows (B) are those with low homology to their respective counterparts in F. intestinalis. The hemA gene (filled arrow) was not detected under low-stringency Southern blotting conditions.
Paper: Genomic Differences between Fibrobacter succinogenes S85 and Fibrobacter intestinalis DR7, Identified by Suppression Subtractive Hybridization  . M. Qi, et al. Appl Environ Microbiol. 2008 Feb;74(4):987-993. PMC2258565, F2
Pathway figure: Vitamin B12biosynthetic pathway and genes involved in the first five steps of biosynthesis
